The Erwinia Phage Phi-Ea1h Holin (EPPE-Hol) Family (TC 1.E.58)

Transporter Classification Database family. Class 1: Channels/Pores; subclass 1.E: Holins. 1 transport systems.

1.E.58.1.1  Erwinia Phage Phi-Ea1h Holin of 119 aas and 1 TMS. This holin may export a lysozyme (Lyz; Q9FZS7) and possibly an EPS depolymerase (Q9G072) (Kim and Geider 2000). This protein has not signficant homologues in the NCBI database as of 3/3/14 as revealed by a protein BLAST search.
Example: Holin of Erwinia Phage Phi-Ea1h [Proteobacterial virus]
Protein: Q9G073 - Holin - Erwinia phage phi-Ea1h - 1 TMS